ACSL5, acyl-CoA synthetase long-chain family member 5 (Homo sapiens)

Lipid-related gene in the LIPID MAPS Proteome Database (LMP001504). Gene ID 51703. UniProt Q9ULC5.

Synonyms: ACS2; ACS5; FACL5
Map Location: 10q25.1-q25.2
EC Number: 6.2.1.3
Summary: The protein encoded by this gene is an isozyme of the long-chain fatty-acid-coenzyme A ligase family. Although differing in substrate specificity, subcellular localization, and tissue distribution, all isozymes of this family convert free long-chain fatty acids into fatty acyl-CoA esters, and thereby play a key role in lipid biosynthesis and fatty acid degradation. This isozyme is highly expressed in uterus and spleen, and in trace amounts in normal brain, but has markedly increased levels in malignant gliomas. This gene functions in mediating fatty acid-induced glioma cell growth. Three transcript variants encoding two different isoforms have been found for this gene. [provided by RefSeq, Jul 2008]
Biophysicochemical Properties: Kinetic parameters: KM=0.11 uM for palmitic acid (isoform 1 at pH 7.5) ; KM=0.38 uM for palmitic acid (isoform 1 at pH 9.5) ; KM=0.04 uM for palmitic acid (isoform 3 at pH 7.5) ; KM=0.15 uM for palmitic acid (isoform 3 at pH 8.5) ; pH dependence: Optimum pH is 9.5 (isoform 1), 7.5-8.5 (isoform 3). ;
Catalytic Activity: ATP + a long-chain fatty acid + CoA = AMP + diphosphate + an acyl-CoA.
Cofactor: Name=Mg(2+); Xref=ChEBI
Function: Acyl-CoA synthetases (ACSL) activate long-chain fatty acids for both synthesis of cellular lipids, and degradation via beta-oxidation. ACSL5 may activate fatty acids from exogenous sources for the synthesis of triacylglycerol destined for intracellular storage (By similarity). Utilizes a wide range of saturated fatty acids with a preference for C16-C18 unsaturated fatty acids (By similarity). It was suggested that it may also stimulate fatty acid oxidation (By similarity). At the villus tip of the crypt-villus axis of the small intestine may sensitize epithelial cells to apoptosis specifically triggered by the death ligand TRAIL. May have a role in the survival of glioma cells. {ECO
Similarity: Belongs to the ATP-dependent AMP-binding enzyme family.
Subcellular Location: Mitochondrion. Endoplasmic reticulum. Mitochondrion outer membrane ; Single-pass type III membrane protein . Endoplasmic reticulum membrane ; Single-pass type III membrane protein .
KEGG pathways: Adipocytokine signaling pathway; PPAR signaling pathway; Peroxisome
BioCyc pathways: fatty acid alpha-oxidation II
GO function: ATP binding (IEA); long-chain fatty acid-CoA ligase activity (IDA)
GO process: cellular lipid metabolic process (TAS); long-chain fatty acid metabolic process (IDA); long-chain fatty-acyl-CoA biosynthetic process (TAS); regulation of extrinsic apoptotic signaling pathway (IDA); small molecule metabolic process (TAS); triglyceride biosynthetic process (TAS)
GO component: endoplasmic reticulum (IDA); endoplasmic reticulum membrane (TAS); integral component of membrane (IEA); membrane (IDA); mitochondrial inner membrane (IEA); mitochondrial outer membrane (IEA); mitochondrion (IDA); nucleolus (IDA); nucleus (IDA)
Domains: AMP-binding, conserved site; AMP-dependent synthetase/ligase